PDSS2, prenyl (decaprenyl) diphosphate synthase, subunit 2 (Homo sapiens)

Lipid-related gene in the LIPID MAPS Proteome Database (LMP004694). Gene ID 57107. UniProt Q86YH6.

Synonyms: C6orf210; COQ10D3; DLP1; bA59I9.3; hDLP1
Alternate names: decaprenyl-diphosphate synthase subunit 2; decaprenyl pyrophosphate synthase subunit 2; subunit 2 of decaprenyl diphosphate synthase; decaprenyl pyrophosphate synthetase subunit 2; all-trans-decaprenyl-diphosphate synthase subunit 2
Map Location: 6q21
EC Number: 2.5.1.91
Summary: The protein encoded by this gene is an enzyme that synthesizes the prenyl side-chain of coenzyme Q, or ubiquinone, one of the key elements in the respiratory chain. The gene product catalyzes the formation of all trans-polyprenyl pyrophosphates from isopentyl diphosphate in the assembly of polyisoprenoid side chains, the first step in coenzyme Q biosynthesis. Defects in this gene are a cause of coenzyme Q10 deficiency.[provided by RefSeq, Oct 2009]
Catalytic Activity: (2E,6E)-farnesyl diphosphate + 7 isopentenyl diphosphate = 7 diphosphate + all-trans-decaprenyl diphosphate.
Disease: Coenzyme Q10 deficiency, primary, 3 (COQ10D3) [MIM
Function: Supplies decaprenyl diphosphate, the precursor for the side chain of the isoprenoid quinones ubiquinone-10.
Pathway: Cofactor biosynthesis; ubiquinone biosynthesis.
Similarity: Belongs to the FPP/GGPP synthase family.
Subcellular Location: Mitochondrion .
Subunit: Heterotetramer of 2 DPS1/TPRT and 2 DLP1 subunits.
KEGG pathways: Terpenoid backbone biosynthesis
BioCyc pathways: all-trans-decaprenyl diphosphate biosynthesis
Reactome pathways: Ubiquinol biosynthesis
GO function: protein heterodimerization activity (IDA); trans-hexaprenyltranstransferase activity (IEA); trans-octaprenyltranstransferase activity (IEA)
GO process: isoprenoid biosynthetic process (IDA); protein heterotetramerization (IEA); regulation of body fluid levels (IEA); small molecule metabolic process (TAS); ubiquinone biosynthetic process (IDA)
GO component: cytoplasm (IDA); mitochondrial matrix (TAS)
Domains: Isoprenoid synthase domain; Polyprenyl synthetase; Polyprenyl synthetase-related